MNXR205746: reaction in the MetaNetX namespace

Reaction: 2-oxoglutarate (MNXM1368744) + Peptide-L-Aspartate (MNXM1563821) + O2 (MNXM735438) = CO2 (MNXM13) + Peptide-3-Hydroxy-L-Aspartate (MNXM1563820) + succinate (MNXM25)
Mass and charge balanced.
Compounds:
- 2-oxoglutarate (MNXM1368744; chebi:16810), C5H4O5, charge -2, SMILES O=C([O-])CCC(=O)C(=O)[O-]
- Peptide-L-Aspartate (MNXM1563821; vmhM:M02702), C5H6N2O4*2, charge 0, SMILES [*]NC(=O)[C@H](CC(=O)O)NC([*])=O
- O2 (MNXM735438; chebi:15379), O2, charge 0, SMILES O=O
- CO2 (MNXM13; chebi:16526), CO2, charge 0, SMILES O=C=O
- Peptide-3-Hydroxy-L-Aspartate (MNXM1563820; vmhM:M02701), C5H6N2O5*2, charge 0, SMILES [*]NC(=O)[C@@H](NC([*])=O)C(O)C(=O)O
- succinate (MNXM25; chebi:30031), C4H4O4, charge -2, SMILES O=C([O-])CCC(=O)[O-]

The same reaction in each source database:
- VMH HMR_9532: O2 + 2-Oxoglutarate + Peptide-L-Aspartate => Carbon dioxide + Succinate + Peptide-3-Hydroxy-L-Aspartate
